Relations of Homo sapiens SCN2A in Comparative Toxicogenomics Database, through Pathway Commons
This database curates links between chemicals and genes. Its gene-to-gene pairs are inferred by rule, often only because both genes are linked to the same chemical, so the cited papers may not show a direct effect.

SCN2A has its expression controlled by BDNF [PMID 33713149]; BMP4 [PMID 34480604]; EGF [PMID 34480604]; FGF1 [PMID 34480604]; FGF2 [PMID 34480604]; GDNF [PMID 33713149]; HGF [PMID 34480604]; INHBA [PMID 34480604]; NOG [PMID 27188386]; TGFB3 [PMID 33713149]; WNT3A [PMID 34480604]; ZMYND8 [PMID 26655721].
SCN2A has its state changed by ALDH1A1 [PMID 26655721, 27793605]; ALDH1A2 [PMID 10862743, 12547725, 16166285, 16368932, 16818722, 16982809 and 4 more]; ALDH1A3 [PMID 16207763, 16836633, 17473173, 17526768, 18831967, 21138835 and 1 more]; CYP26A1 [PMID 18059332, 26655721]; CYP26B1 [PMID 26655721, 29379198]; HCAR2 [PMID 16386710, 26655721]; HCAR3 [PMID 16386710, 26655721]; HMOX1 [PMID 21660147, 26655721]; PPARG [PMID 26655721]; PTGDS [PMID 16386710, 26655721]; PTGS1 [PMID 16386710, 26655721]; RDH10 [PMID 16982809, 26655721]; SDR16C5 [PMID 26655721, 27793605].
SCN2A is affected by (+)-catechin [PMID 24763279]; (Z)-3-(4-iodophenyl)-2-mercaptoacrylic acid [PMID 25358543]; 2-methylcholine [PMID 21179406]; 3',5'-cyclic AMP [PMID 33713149]; Arsenic Trioxide [PMID 26705709]; CGP 52608 [PMID 28238834]; CHIR 99021 [PMID 34480604]; Delta(9)-tetrahydrocannabinol [PMID 30219789]; L-ascorbic acid [PMID 33713149, 34480604]; L-ascorbic acid 2-phosphate [PMID 34480604]; XAV939 [PMID 34480604]; aflatoxin B1 [PMID 27153756]; all-trans-retinoic acid [PMID 23284745, 26655721]; atrazine [PMID 22378314]; benzo[a]pyrene [PMID 27901495, 32234424]; cannabidiol [PMID 30219789]; cisplatin [PMID 27392435]; cyclosporin A [PMID 27989131]; deltamethrin [PMID 25358543, 27058123]; dorsomorphin [PMID 27188386]; gold molecular entity [PMID 34973136]; lamotrigine [PMID 11212204]; lead(0) [PMID 28903495]; mercury dibromide [PMID 26272509, 27188386]; phenylmercury acetate [PMID 26272509, 27188386].
SCN2A is affected by phenytoin [PMID 11212204]; pinostrobin [PMID 37164308]; silicon dioxide [PMID 34973136]; sodium arsenite [PMID 28589171]; temozolomide [PMID 31758290]; tetrodotoxin [PMID 25358543]; thapsigargin [PMID 19442820]; tris(2-butoxyethyl) phosphate [PMID 29024780]; valproic acid [PMID 19101580, 26705709].
SCN2A is in a complex with RORA; ZMYND8.